SynGO synapse annotation of Slc30a3
GO-CAM causal activity model. Organism: Mus musculus.
Rationale: Disruption of the ZnT3 gene, as verified by Northern and Western blots (Fig. 1B-C) as well as by ZnT3 immunochemistry (Fig. 5), leads to reduced total zinc levels in hippocampus and cortex as assessed by plasma emission spectroscopy (Fig. 3). The absence of zinc in synaptic vesicles is confirmed by negative Timm's staining in midbrain sections as well as in mossy fiber boutons (see Fig. 4). Further indirect verification of the absence of ZnT-3 protein on SVs in KO mice ( no detection of ZnT-3 at SVs in nerve terminals by ICC, Fig 5) is provided by quantitative comparison of vesicular zinc levels in hippocampi of WT, +/- and KO animals using TSQ fluorescence (TSQ is a sulfonmide derivative, a membrane permeable Zn2+ indicator that enhances its fluorescence upon binding to Zn2+). Overall, the authors of the study show that ZnT-3 transporter protein is responsible for Zn2+ loading into synaptic vesicles.. Experimental description: MATERIALS AND METHODS Generation of ZnT3 Knockout Mice.

Annotated activities:
1. activity of Slc30a3 [cell fractionation, electron microscopy, genetically encoded fluorescent electrophysiology assay, immunodetection assay, knockout, qualitative western immunoblotting: PMID 9990090]
   part of: zinc ion import into synaptic vesicle (occurs in hippocampal mossy fiber to CA3 synapse) [PMID 9990090]
2. activity of Slc30a3 [cell fractionation, electron microscopy, genetically encoded fluorescent electrophysiology assay, immunodetection assay, knockout, qualitative western immunoblotting: PMID 9990090]
   part of: zinc ion import into synaptic vesicle (occurs in amygdala) [PMID 9990090]
3. activity of Slc30a3 [cell fractionation, electron microscopy, genetically encoded fluorescent electrophysiology assay, immunodetection assay, knockout, qualitative western immunoblotting: PMID 9990090]
   part of: zinc ion import into synaptic vesicle (occurs in hippocampal formation) [PMID 9990090]
4. activity of Slc30a3 [cell fractionation, electron microscopy, genetically encoded fluorescent electrophysiology assay, immunodetection assay, knockout, qualitative western immunoblotting: PMID 9990090]
   part of: zinc ion import into synaptic vesicle (occurs in neocortex) [PMID 9990090]

Gene products: Slc30a3